CYLD: innate immunity interactions
Curated in InnateDB. Organism: Homo sapiens.

RNF31 (HOIP) physically associates with CYLD (physical association). coimmunoprecipitation, epithelial cell, embryonic kidney cell line, PMID 24461064
RNF31 (HOIP) physically associates with CYLD (physical association). coimmunoprecipitation, fibroblast, embryonic fibroblast cell line, PMID 24461064